A KEGG ortholog group

Pathways:
* Neuroactive ligand-receptor interaction (map04080)

Diseases:
* Congenital myasthenic syndrome (H00770)

Functional classification:
* KEGG Orthology (KO) > Brite Hierarchies > Protein families: signaling and cellular processes > Ion channels
* Ion channels > Ligand-gated channels > Acetylcholine (nicotinic)

The ortholog described above: nicotinic acetylcholine receptor beta-1
KEGG ortholog K04812
Symbol: CHRNB1

Genes in model organisms:
* Homo sapiens (human): CHRNB1
* Mus musculus (house mouse): Chrnb1
* Rattus norvegicus (rat): Chrnb1
* Danio rerio (zebrafish): chrnb1l, chrnb1

Cross-references:
* GO: 0004889 0015464
* TC: 1.A.9.1

References:
* Lee WY et al. Binding to gating transduction in nicotinic receptors: Cys-loop energetically couples to pre-M1 and M2-M3 regions. J Neurosci 29:3189-99 (2009) doi:10.1523/JNEUROSCI.6185-08.2009
* Beeson D et al. Nucleotide sequence of human muscle acetylcholine receptor beta-subunit. Nucleic Acids Res 17:4391 (1989) PMID:2740233
